IFI27: pathway-derived functional interactions
Reactome functional interaction network. Organism: Homo sapiens.

IFI27 is acted on by [expression control] BCL11A, CTCF, EP300, IRF4, MEF2A, PAX5, RAD21, RXRA, STAT1, STAT2, YY1, ZEB1.
IFI27 is functionally linked, without direction, to [same complex, shared input] IFIH1, RIGI.